The AMPK pathway in relation to various molecules
Prognostic significance of AMP-activated protein kinase expression and modifying effect of MAPK3/1 in colorectal cancer. Y Baba, et al. Br J Cancer. 2010 Sep 28;103(7):1025-1033. PMC2965861, F1

Schematic representation of the AMPK pathway in relation to various molecules. Arrows and lines indicate the pathways potentially related with the complex interaction between AMPK and MAPK3/1. Circles indicate the tissue markers analysed in our current study.

Possible Homo sapiens genes, matched automatically to the figure's text: STK11, FASN, TSC2, MTOR
